Type: protein
Organism: Homo sapiens

Targets:
1. [this protein] down-regulates the activity of RIMS1 by binding. PMID 11988172
2. [this protein] down-regulates the activity of RIMS2 by binding. PMID 11988172
3. [this protein] down-regulates the activity of RIMS3 by binding. PMID 11988172

Regulator: RIMBP3B
Identifier: A6NNM3
Protein name: RIMS-binding protein 3B